A drug

## Properties
  Formula: C8H8Cl3N3O4S2
  Exact mass: 378.9022
  Mol weight: 380.66

## Efficacy
  Antihypertensive, Diuretic, Na+-Cl- symport inhibitor

## Targets
  SLC12A3 (TSC)
  SLC12A1 (NKCC2)

## Class
  Cardiovascular agent
  DG03231  Antihypertensive
  DG01749  Thiazide diuretic
  DG01690  Sulfonamide diuretic
  DG01749  Thiazide diuretic

The drug described above: Trichlormethiazide (JP19/USP/INN)
KEGG drug D00658
Also called: Naqua (TN)

## Classification
  Anatomical Therapeutic Chemical (ATC) classification > C CARDIOVASCULAR SYSTEM > C03 DIURETICS > C03A LOW-CEILING DIURETICS, THIAZIDES > C03AA Thiazides, plain > C03AA06 Trichlormethiazide
  Therapeutic category of drugs in Japan > 2  Agents affecting individual organs > 21  Cardiovascular agents > 213  Diuretics > 2132  Thiazides
  Drug groups > Cardiovascular agent > DG03231  Antihypertensive > DG01749  Thiazide diuretic
  Drug groups > Cardiovascular agent > DG01690  Sulfonamide diuretic > DG01749  Thiazide diuretic
  Drug classes > Cardiovascular agent > DG03231  Antihypertensive
  Target-based classification of drugs > Transporters > Solute carrier family > SLC12 > SLC12A1 (NKCC2)
  Target-based classification of drugs > Transporters > Solute carrier family > SLC12 > SLC12A3 (TSC)
  Drugs listed in the Japanese Pharmacopoeia > Chemicals

## Comment
  Thiazides
  Same as: C07767
  Therapeutic category: 2132
  ATC code: C03AA06
  Product: D00658<JP>
  Product (mixture): D10480<JP>

## Cross-references
  CAS: 133-67-5
  PubChem: 7847724
  ChEBI: 9683
  LigandBox: D00658
  J-GLOBAL: J2.527E
